Ortholog: D-xylulose 5-phosphate:acyl-carrier protein glycolyltransferase system subunit beta
KEGG ortholog K28324
Symbol: sclQ3
EC: 2.3.1.330
